A compound

Reactions:
  (R)-Lactate + 2 Ferricytochrome c-553 <=> Pyruvate + 2 this compound + 2 H+ (R00198, EC 1.1.2.5)
  Formate + 2 Ferricytochrome c-553 <=> CO2 + 2 this compound + H+ (R03215, EC 1.17.2.3)

This compound is Ferrocytochrome c-553.
KEGG compound C01071

Cross-references:
  PubChem: 4310
  ChEBI: 15856
